Proposed mechanism of the TKase-ACP systems involved in the tetrahydroisoquinoline biosynthesis by diverting a hydroxyacyl unit from ketosugars into a nonribosomal peptide assembly line
Hijacking a hydroxyethyl unit from a central metabolic ketose into a nonribosomal peptide assembly line. Chao Peng, et al. Proc Natl Acad Sci U S A. 2012 May 29;109(22):8540-8545. PMC3365175, F2

Proposed mechanism of the TKase-ACP systems involved in the tetrahydroisoquinoline biosynthesis by diverting a hydroxyacyl unit from ketosugars into a nonribosomal peptide assembly line. (A) Comparison between the TKase-ACP systems in NDM and QNC biosynthesis. aa, amino acid; I/S, identity/similarity. (B) The proposed biosynthetic pathway and catalytic cycle by TKase-ACP system. (C) The ThDP-dependent reaction mechanism catalyzed by TKase.
